OptFlux repository model iCA1273: genome-scale metabolic model of an organism that the file does not name

The model has 2477 reactions, 2064 metabolites and 1272 genes. Metabolites by compartment: cytosol 989, extra_organism 623, periplasm 452.

Subsystems (reactions, genes):
- Exchange and demand reactions: 307, 0
- Transport Inner Membrane: 297, 222
- Transport Outer Membrane Porin: 255, 6
- Glycerophospholipid Metabolism: 225, 20
- Alternate Carbon Metabolism: 180, 158
- Cofactor and Prosthetic Group Biosynthesis: 162, 139
- Cell Envelope Biosynthesis: 131, 49
- Nucleotide Salvage Pathway: 130, 66
- Inorganic Ion Transport and Metabolism: 104, 69
- Lipopolysaccharide Biosynthesis Recycling: 83, 44
- Oxidative Phosphorylation: 52, 94
- Arginine and Proline Metabolism: 44, 38
- Membrane Lipid Metabolism: 41, 14
- Murein Recycling: 38, 28
- Transport Outer Membrane: 37, 24
- Aromatic Acid Breakdown: 37, 28
- Lipopolysaccharide Biosynthesis   Recycling: 29, 13
- Unassigned: 25, 32
- Purine and Pyrimidine Biosynthesis: 24, 22
- Tyrosine Tryptophan and Phenylalanine Metabolism: 22, 24
- GlycolysisGluconeogenesis: 22, 33
- tRNA Charging: 20, 22
- Threonine and Lysine Metabolism: 18, 19
- Murein Biosynthesis: 16, 10
- Valine Leucine and Isoleucine Metabolism: 15, 18
- Glycine and Serine Metabolism: 14, 15
- Nitrogen Metabolism: 13, 16
- Citric Acid Cycle: 13, 22
- Cysteine Metabolism: 13, 24
- Methionine Metabolism: 12, 13
- Alanine and Aspartate Metabolism: 10, 11
- Histidine Metabolism: 10, 9
- Pentose Phosphate Pathway: 10, 11
- Pyruvate Metabolism: 9, 36
- Methylglyoxal Metabolism: 8, 8
- Reactions with no subsystem: 8, 0
- Anaplerotic Reactions: 8, 10
- O6 antigen synthesis: 8, 2
- Folate Metabolism: 6, 8
- Alternate Carbon source: 5, 9
- Glutamate Metabolism: 4, 7
- Glyoxylate Metabolism: 4, 4
- penicillin breakdown: 3, 5
- Glutamate metabolism: 2, 4
- tRNA charging: 2, 2
- Exchange: 1, 0

Biomass reaction E coli biomass objective function iCA1273 core with 5981 GAM estimate: 0.000223 10 Formyltetrahydrofolate [cytosol] + 0.000223 2 Octaprenyl 6 hydroxyphenol [cytosol] + 0.5137 L Alanine [cytosol] + 0.000223 S Adenosyl L methionine [cytosol] + 0.2958 L Arginine [cytosol] + 0.2411 L Asparagine [cytosol] + 0.2411 L Aspartate [cytosol] + 59.984 ATP [cytosol] + 0.004737 Calcium [cytosol] + 0.004737 Chloride [cytosol] + 0.000576 Coenzyme A [cytosol] + 0.003158 Co2+ [cytosol] + 0.1335 CTP [cytosol] + 0.003158 Cu2+ [cytosol] + 0.09158 L Cysteine [cytosol] + 0.02617 dATP [cytosol] + 0.02702 dCTP [cytosol] + 0.02702 dGTP [cytosol] + 0.02617 dTTP [cytosol] + 0.000223 Flavin adenine dinucleotide oxidized [cytosol] + 0.007106 Fe2+ [cytosol] + 0.007106 Fe3+ [cytosol] + 0.2632 L Glutamine [cytosol] + 0.2632 L Glutamate [cytosol] + 0.6126 Glycine [cytosol] + 0.2151 GTP [cytosol] + 54.462 H2O [cytosol] + 0.09474 L Histidine [cytosol] + 0.2905 L Isoleucine [cytosol] + 0.1776 potassium [cytosol] + 0.01945 2 3 2'3' Tetrakis beta hydroxymyristoyl D glucosaminyl 1 6 beta D glucosamine 1 4' bisphosphate (lipidA_core_e) [periplasm] + 0.4505 L Leucine [cytosol] + 0.3432 L Lysine [cytosol] + 0.1537 L Methionine [cytosol] + 0.007895 magnesium [cytosol] + 0.000223 5 10 Methylenetetrahydrofolate [cytosol] + 0.003158 Mn2+ [cytosol] + 0.003158 Molybdate [cytosol] + 0.01389 two disacharide linked murein units pentapeptide crosslinked tetrapeptide A2pm >D ala middle of chain [periplasm] + 0.001831 Nicotinamide adenine dinucleotide [cytosol] + 0.000447 Nicotinamide adenine dinucleotide phosphate [cytosol] + 0.011843 Ammonium [cytosol] + 0.02233 phosphatidylethanolamine dihexadecanoyl n C16 0 [cytosol] + 0.04148 phosphatidylethanolamine dihexadecanoyl n C16 0 [periplasm] + 0.02632 phosphatidylethanolamine dihexadec 9enoyl n C16 1 [cytosol] + 0.04889 phosphatidylethanolamine dihexadec 9enoyl n C16 1 [periplasm] + 0.1759 L Phenylalanine [cytosol] + 0.000223 Protoheme [cytosol] + 0.2211 L Proline [cytosol] + 0.000223 Pyridoxal 5' phosphate [cytosol] + 0.000223 Riboflavin [cytosol] + 0.2158 L Serine [cytosol] + 0.000223 Siroheme [cytosol] + 0.003948 Sulfate [cytosol] + 0.000223 5 6 7 8 Tetrahydrofolate [cytosol] + 0.000223 Thiamine diphosphate [cytosol] + 0.2537 L Threonine [cytosol] + 0.05684 L Tryptophan [cytosol] + 0.1379 L Tyrosine [cytosol] + 5.5e-05 Undecaprenyl diphosphate [cytosol] + 0.1441 UTP [cytosol] + 0.4232 L Valine [cytosol] + 0.003158 Zinc [cytosol] => 59.81 ADP [cytosol] + 59.81 H+ [cytosol] + 59.806 Phosphate [cytosol] + 0.7739 Diphosphate [cytosol]